Uncharacterized fimbrial-like protein YcbU (ycbU, b0942, UniProt P75859)

Organism: Escherichia coli K-12 MG1655
General function: cell adhesion involved in single-species biofilm formation
Specific function: Part of the elfADCG-ycbUVF fimbrial operon, which promotes adhesion of bacteria to different abiotic surfaces.

Gene Ontology:
Function: cell adhesion involved in single-species biofilm formation; pilus